# ST8SIA3
Organism: Homo sapiens
Identifier: O43173
Protein name: Alpha-N-acetylneuraminate alpha-2,8-sialyltransferase ST8SIA3

Regulation collected from pathway and interaction resources:
1. E2F4 (Transcription factor E2F4) regulates transcription of ST8SIA3 [HTRIdb; PMID 17531812]
2. Binding partners, no direction known: ST8SIA3 [DIP, HINT, IntAct; PMID 26192331]

Intercellular roles and location: intracellular, transmembrane, transmembrane predicted